A compound

Properties:
* Formula: C17H22N2O2
* Exact mass: 286.1681
* Mol weight: 286.37

Reactions:
* 4-(3-Methylbut-2-enyl)-L-tryptophan + S-Adenosyl-L-methionine <=> this compound + S-Adenosyl-L-homocysteine (R10166, EC 2.1.1.261)
* this compound <=> Chanoclavine-I (R12104)

Pathways:
* Indole alkaloid biosynthesis (map00901)
* Metabolic pathways (map01100)
* Biosynthesis of secondary metabolites (map01110)

Modules:
* Chanoclavine aldehyde biosynthesis, tryptophan => chanoclavine-I aldehyde (M00963)

The compound described above: 4-Dimethylallyl-L-abrine
KEGG compound C20410
Also called: 4-(3-Methylbut-2-enyl)-L-abrine; 4-Prenyl-L-abrine

Cross-references:
* PubChem: 163312147
